MNXR119725: reaction in the MetaNetX namespace

Reaction: L-leucine (MNXM1106761) + Demethylblasticidin S (MNXM148207) + ATP (MNXM3) = L-leucyl-demethyl-blasticidin S (MNXM148314) + ADP (MNXM40333) + phosphate (MNXM9)
Mass and charge balanced.
Compounds:
- L-leucine (MNXM1106761; chebi:57427), C6H13NO2, charge 0, SMILES CC(C)C[C@H]([NH3+])C(=O)[O-]
- Demethylblasticidin S (MNXM148207; chebi:200683), C16H24N8O5, charge 0, SMILES NC(N)=NCC[C@H](N)CC(=O)N[C@H]1C=C[C@H](N2C=CC(N)=NC2=O)O[C@@H]1C(=O)O
- ATP (MNXM3; chebi:30616), C10H12N5O13P3, charge -4, SMILES NC1=NC=NC2=C1N=CN2[C@@H]1O[C@H](COP(=O)([O-])OP(=O)([O-])OP(=O)([O-])[O-])[C@@H](O)[C@H]1O
- L-leucyl-demethyl-blasticidin S (MNXM148314; metacycM:CPD-17169), C22H36N9O6, charge 1, SMILES CC(C)C[C@H]([NH3+])C(=O)N[C@@H](CCNC(N)=[NH2+])CC(=O)N[C@H]1C=C[C@H](N2C=CC(N)=NC2=O)O[C@@H]1C(=O)[O-]
- ADP (MNXM40333; chebi:456216), C10H12N5O10P2, charge -3, SMILES NC1=NC=NC2=C1N=CN2[C@@H]1O[C@H](COP(=O)([O-])OP(=O)([O-])[O-])[C@@H](O)[C@H]1O
- phosphate (MNXM9; chebi:43474), HO4P, charge -2, SMILES [H]OP(=O)([O-])[O-]
EC numbers: 6.3.2

The same reaction in each source database:
- MetaCyc RXN-15937: demethylblasticidin S + L-leucine + ATP => L-leucyl-demethyl-blasticidin S + ADP + phosphate + H+
- ModelSEED rxn40928: ATP + L-Leucine + demethylblasticidin S = ADP + Phosphate + H+ + L-leucyl-demethyl-blasticidin S
